melatonin degradation I

Organisms with evidence: Homo sapiens, Mus musculus, Oryctolagus cuniculus, Rattus norvegicus
Source: MetaCyc
The source copy stores no step order; order and directions below are inferred from shared metabolites.

Identifier: PWY-6398
Pathway class: Melatonin Degradation
Part of: superpathway of melatonin degradation
Expected taxonomic range: Vertebrata
Key reactions: melatonin 6-hydroxylase; melatonin O-demethylase
References: PMID 16793870, 12662344, 16219483, 18344019, 12899443, 15616152, 15981996, 18717775, 18155917, 17198536, 9181522, 11485009

Summary:
General Background

The indoleamine melatonin is a vertebrate hormone secreted by the pineal gland. It is involved in regulation of circadian and seasonal rhythms. melatonin also has immunomodulatory, anti-inflammatory and antioxidant properties. In addition to the pineal gland it is synthesized in many vertebrate cells and tissues (see pathway serotonin and melatonin biosynthesis). It is ubiquitously present in cells and body fluids due to its amphiphilic properties that allow it to cross membranes. Mitochondria have the highest intracellular concentration of melatonin [PMID 15981996]. Its functional groups allow both specific receptor binding and a role in oxidation chemistry. melatonin is also found in invertebrates [PMID 12662344], protozoa [PMID 12899443], plants [PMID 11485009], fungi [PMID 12662344] and bacteria [PMID 9181522] although its function in many cases remains incompletely defined. melatonin is also used as a human dietary supplement. In vertebrates, endogenous or ingested melatonin is catabolized several ways in different tissues (see below and pathways melatonin degradation II and melatonin degradation III). Reviewed in [PMID 16219483, 18344019].

The enzymatic pathways of melatonin degradation are shown in this pathway and pathways melatonin degradation II and melatonin degradation III. Melatonin can also be degraded by nonenzymatic pathways involving melatonin radical species, reactive oxygen species, reactive nitrogen species, or ultraviolet B radiation. It can also be degraded by nonenzymatic reactions involving oxoferryl hemoglobin, or hemin. These nonenzymatic reactions are not shown here, but are shown in [PMID 18344019, 18155917, 17198536, 16793870].

About This Pathway

The main pathway for degradation of circulating, pineal-derived melatonin in humans is via 6-hydroxylation, catalyzed by some isoforms of cytochrome P450 enzymes in the liver, or in extrahepatic tissues [PMID 15616152]. This compound is then sulfated and excreted in urine (in [PMID 16793870]). Some cytochrome P450 enzymes can also catalyze the O-demethylation of melatonin to N-acetyl-serotonin (N-acetyl-5-hydroxytryptamine) which is either sulfated, or glucuronidated, and excreted in urine [PMID 15616152]. However this latter pathway is quantitatively more minor than the 6-hydroxylation route. 6-hydroxymelatonin can also be generated by nonenzymatic means, via reactive oxygen species or reactive nitrogen species (see above, not shown). Both microsomal and mitochondrial cytochrome P450 enzymes metabolize melatonin by these two routes [PMID 18717775]. Reviewed in [PMID 18344019, 17198536].

Reaction steps:
1. melatonin + a reduced [NADPH-hemoprotein reductase] + oxygen => N-acetyl-serotonin + an oxidized [NADPH-hemoprotein reductase] + formaldehyde + H2O (EC 1.14.14.1; RXN-11057)
   enzyme: melatonin O-demethylase [Homo sapiens], encoded by CYP2C19 (P33261)
2. N-acetyl-serotonin + 3'-phosphoadenylyl-sulfate => N-acetyl-serotonin sulfate + adenosine 3',5'-bisphosphate + H+ (EC 2.8.2.1; RXN-11059)
   enzyme: N-acetyl-serotonin sulfotransferase [Homo sapiens], encoded by SULT1A2 (P50226)
3. UDP-α-D-glucuronate + N-acetyl-serotonin => N-acetyl-serotonin glucuronide + UDP + H+ (EC 2.4.1.17; RXN-11060)
   no enzyme is linked to this step in the database
   follows step 1
4. melatonin + a reduced [NADPH-hemoprotein reductase] + oxygen => 6-hydroxymelatonin + an oxidized [NADPH-hemoprotein reductase] + H2O (EC 1.14.14.1; RXN-11056)
   enzyme: melatonin 6-hydroxylase [Homo sapiens], encoded by CYP1B1 (Q16678)
   enzyme: melatonin 6-hydroxylase [Homo sapiens], encoded by CYP1A2 (P05177); located in endoplasmic reticulum membrane, endoplasmic reticulum
5. 6-hydroxymelatonin + 3'-phosphoadenylyl-sulfate => 6-sulfatoxymelatonin + adenosine 3',5'-bisphosphate + H+ (EC 2.8.2.1; RXN-11058)
   enzyme: 6-hydroxymelatonin sulfotransferase [Homo sapiens], encoded by SULT1A2 (P50226)

Genes (4): CYP2C19, SULT1A2, CYP1B1, CYP1A2
